Operon: mlrA
Organism: Escherichia coli K-12 MG1655
Source: RegulonDB 14.5
Location: 2214866-2215597, forward strand
Promoter sequences: the transcription start is the capital letter

Genes in order:
1. mlrA (b2127): DNA-binding transcriptional activator MlrA

Transcription units:
- mlrA, from promoter mlrAp (sigma70), start -26 from mlrA, sequence tagatgcacaaaaaacgggcaaaactacctggttcgcaaaactgcgtctaaagttaaaccGggacctcgcgagcaagggtg; repressed by FliZ. Weak evidence.
- mlrA, from promoter mlrAp2 (sigma38), start -26 from mlrA, sequence tagatgcacaaaaaacgggcaaaactacctggttcgcaaaactgcgtctaaagttaaaccGggacctcgcgagcaagggtg; repressed by FliZ. Weak evidence.
